cav3 (ZFIN:ZDB-GENE-050522-426)
Organism: Danio rerio
Type: Gene Ontology causal activity model

Annotated activities:
- cav3 acts causally upstream of or within myoblast fusion [mutant phenotype: PMID 15888488]
- cav3 acts causally upstream of or within sarcomere organization [mutant phenotype: PMID 15888488]
- cav3 acts causally upstream of or within muscle cell fate commitment [mutant phenotype: PMID 15888488]
- cav3 acts causally upstream of or within notochord cell development [genetic interaction: PMID 17550965]
Other statements:
- cav3 (located in sarcolemma) [direct assay: PMID 15888488]